Organism: Pseudomonas aeruginosa PAO1
Location: Cytoplasmic
General function: glycerol ether metabolic process, cell redox homeostasis
Specific function: protein disulfide oxidoreductase activity, protein binding

Gene Ontology:
Function: protein disulfide oxidoreductase activity; protein binding
Process: glycerol ether metabolic process; cell redox homeostasis

Protein: probable thioredoxin (PA4061); also called ybbN